Indolebutyric acid (cpd08145) in ModelSEED biochemistry

formula C12H12NO2, charge -1, mass 202.0; SMILES O=C([O-])CCCc1c[nH]c2ccccc12; InChIKey JTEDVYBZBROSJT-UHFFFAOYSA-M

Synonyms: (indol-3-yl)butanoate; 1H-indole-3-butanoate; 1H-indole-3-butanoic; 1H-indole-3-butyrate; 3-indolebutyrate; 3-indolebutyric acid; 3-indolyl-gamma-butyric acid; 4-(1H-indol-3-yl)butanoate

KEGG C11284; MetaCyc CPD-10507; ChEBI 143274

Consumed in:
- Indolebutyric acid + UDP-GLUCOSE <=> UDP + IBA-Glc (rxn22022, EC 2.4.1.-)
- ATP + CoA + 4 H+ + Indolebutyric acid <=> PPi + AMP + IBA-CoA (rxn28496, EC 6.2.1.-)
- UDP-glucose + Indolebutyric acid <=> UDP + IBA-Glc (rxn37085, EC 2.4.1.-)
- ATP + L-Glutamine + Indolebutyric acid <=> PPi + AMP + H+ + (indol-3-yl)butanoyl-L-glutamine (rxn54747)
- ATP + L-Cysteine + Indolebutyric acid => PPi + AMP + H+ + (indol-3-yl)butanoyl-L-cysteine (rxn54750)